Genetic Dissection of Epidermal Growth Factor Receptor Signaling during Luteinizing Hormone-Induced Oocyte Maturation
Genetic Dissection of Epidermal Growth Factor Receptor Signaling during Luteinizing Hormone-Induced Oocyte Maturation. Minnie Hsieh, et al. PLoS One. 2011;6(6):e21574. PMC3128061, F10

The broken arrow indicates possible stimulatory pathways that signal maturation. The consequences of Ca2+signaling are presently unknown. Although AKT is involved in cell survival, the function in granulosa cells is still unclear. An inhibitory pathway indicated by a question mark and leading to decreased cGMP, is inferred from the data shown in .

Possible Homo sapiens genes, matched automatically to the figure's text: RASA1, MAPK3, GJA1, LHB, MAPK1, EGF, CGA
